Organism: Homo sapiens

Regulation collected from pathway and interaction resources:
- TNFRSF11B (Tumor necrosis factor receptor superfamily member 11B) inhibits [this gene product] [CellPhoneDB, HINT, HPMR, HPRD, IntAct, KEGG, NetPath, Wang; PMID 22664871, 9520411, 9568710, 12221720, 14741739]
- ADAM19 (Disintegrin and metalloproteinase domain-containing protein 19) activates [this gene product] [HPRD, Wang; PMID 12682046]
- AKT1 (RAC-alpha serine/threonine-protein kinase) acts on [this gene product] [HPRD, PhosphoPoint; PMID 10635328]
- MAPK1 (Mitogen-activated protein kinase 1) acts on [this gene product] [HPRD, PhosphoPoint; PMID 10635328]
- MAPK3 (Mitogen-activated protein kinase 3) acts on [this gene product] [HPRD, PhosphoPoint; PMID 10635328]
- MAPK8 (Mitogen-activated protein kinase 8) acts on [this gene product] [HPRD, PhosphoPoint; PMID 9396779]
- Signalling regulators without a cited paper, each activates [this gene product]: ADAM9, CXCL13, DACH1, FGF2, PTH, STAT3, TLR3 [Wang]
- Signalling regulators without a cited paper, each inhibits [this gene product]: CSF2, CTLA4, IL4, TNFAIP6 [Wang]; TAS1R1 [KEGG]
- RUNX2 (Runt-related transcription factor 2) induces transcription of [this gene product] [CytReg, ExTRI, NTNU.Curated, SIGNOR, TFactS; PMID 11331591, 11882458, 12773122, 16283360, 16598781, 16914731, 17053039, 17967138, 18814144, 21454810]
- CREB1 (Cyclic AMP-responsive element-binding protein 1) induces transcription of [this gene product] [CytReg, ExTRI, GEREDB, NTNU.Curated; PMID 12364326, 15731115, 16914731, 17053039, 19880655, 23439434]
- HSF2 (Heat shock factor protein 2) induces transcription of [this gene product] [CytReg, ExTRI, GEREDB, TRRUST, DoRothEA confidence D; PMID 14699143, 15731115, 17891780, 19556344]
- STAT3 (Signal transducer and activator of transcription 3) induces transcription of [this gene product] [CytReg, ExTRI, GEREDB, NTNU.Curated; PMID 10996844, 17053039, 19880655, 19900478]
- STAT6 (Signal transducer and activator of transcription 6) induces transcription of [this gene product] [CytReg, ExTRI; PMID 12689929, 19801646, 21751242, 25445452]
- VDR (Vitamin D3 receptor) represses transcription of [this gene product] [CytReg, ExTRI, GEREDB; PMID 12858342, 15601870, 20227497, 24616223]
- NFATC3 (Nuclear factor of activated T-cells, cytoplasmic 3) represses transcription of [this gene product] [CytReg, ExTRI; PMID 19671684, 21514407, 22330139]
- CEBPB (CCAAT/enhancer-binding protein beta) induces transcription of [this gene product] [CytReg, ExTRI, HTRI, HTRIdb, JASPAR, DoRothEA confidence C; PMID 20225273, 25811130]
- EGR2 (E3 SUMO-protein ligase EGR2) represses transcription of [this gene product] [CytReg, ExTRI; PMID 22842221, 23548837]
- PGR (Progesterone receptor) induces transcription of [this gene product] [ExTRI, KEGG, KEGG-MEDICUS, NTNU.Curated; PMID 23616122, 24014651]
- SMAD1 (SMAD family member 1) induces transcription of [this gene product] [CytReg, ExTRI, GEREDB, TFactS; PMID 11139569, 17967138]
- SP1 (Transcription factor Sp1) represses transcription of [this gene product] [CytReg, ExTRI; PMID 16052479, 20059964]
- ATF2 (Cyclic AMP-dependent transcription factor ATF-2) induces transcription of [this gene product] [CytReg; PMID 15731115]
- ATF4 (Cyclic AMP-dependent transcription factor ATF-4) induces transcription of [this gene product] [CytReg; PMID 25811130]
- DACH1 (Dachshund homolog 1) inhibits (majority of sources) or activates [this gene product] [CytReg, TRRUST, DoRothEA confidence D; PMID 17891780]
- E2F1 (Transcription factor E2F1) induces transcription of [this gene product] [CytReg, DoRothEA-A, ExTRI, HTRI, HTRIdb, NTNU.Curated, Pavlidis2021, TFactS, TRRUST, DoRothEA confidence A; PMID 18381203]
- ESR1 (Estrogen receptor) represses transcription of [this gene product] [CytReg, PAZAR, DoRothEA confidence D; PMID 11356664]
- KLF10 (Krueppel-like factor 10) represses transcription of [this gene product] [ExTRI, NTNU.Curated; PMID 20059964]
- MYC (Myc proto-oncogene protein) induces transcription of [this gene product] [ExTRI, NTNU.Curated; PMID 22330139]
- NFYA (Nuclear transcription factor Y subunit alpha) induces transcription of [this gene product] [CytReg; PMID 15601870]
- NFYB (Nuclear transcription factor Y subunit beta) induces transcription of [this gene product] [CytReg; PMID 15601870]
- NFYC (Nuclear transcription factor Y subunit gamma) represses transcription of [this gene product] [CytReg; PMID 15601870]
- NOTCH1 (Neurogenic locus notch homolog protein 1) induces transcription of [this gene product] [TFactS; PMID 12411305]
- RBPJ (Recombining binding protein suppressor of hairless) induces transcription of [this gene product] [TFactS; PMID 12411305]
- RXRA (Retinoic acid receptor RXR-alpha) induces transcription of [this gene product] [CytReg; PMID 12858342]
- SOX5 (Transcription factor SOX-5) induces transcription of [this gene product] [CytReg; PMID 27550416]
- SP3 (Transcription factor Sp3) represses transcription of [this gene product] [CytReg, ExTRI; PMID 16052479]
- STAT1 (Signal transducer and activator of transcription 1-alpha/beta) induces transcription of [this gene product] [CytReg, ExTRI, KEGG, PAZAR, DoRothEA confidence A; PMID 19556344]
- hsa-miR-18a-5p targets the mRNA of [this gene product] [miRTarBase; PMID 16331254]
- Small molecules without a cited paper, each acts on [this gene product]: 216326 [CancerDrugsDB]
- Binding partners, no direction known: CREB3 [KEGG]; TMEM37 [KEGG]; [this gene product] [HPRD, NetPath; PMID 10635328, 14741739, 20483727, 9520411, 9568710]

Intercellular roles and location: adhesion, cell adhesion, cell surface, cell surface ligand, extracellular, intracellular, ligand, plasma membrane, secreted, transmembrane, transmembrane predicted
NetPath pathways: Receptor activator of nuclear factor kappa-B ligand (RANKL)

Target: TNFSF11
Identifier: O14788
Protein name: Tumor necrosis factor ligand superfamily member 11